Compound: Juvenile hormone III acid
KEGG compound C16504
Also called: Juvenile-hormone-III carboxylate; (2E,6E,10R)-10,11-Epoxy-3,7,11-trimethyldodeca-2,6-dienoate

[Properties]
Formula: C15H24O3
Exact mass: 252.1725
Mol weight: 252.35

[Reactions]
Juvenile hormone III + H2O <=> Juvenile hormone III acid + Methanol (R08149, EC 3.1.1.59)
Juvenile hormone III acid + S-Adenosyl-L-methionine <=> Juvenile hormone III + S-Adenosyl-L-homocysteine (R08151, EC 2.1.1.325)
Juvenile hormone III acid + H2O <=> (10S)-Juvenile hormone III acid diol (R08152)
Farnesoic acid + [Reduced NADPH---hemoprotein reductase] + Oxygen <=> Juvenile hormone III acid + [Oxidized NADPH---hemoprotein reductase] + H2O (R10925, EC 1.14.14.128, 1.14.13.203)

[Pathways]
Insect hormone biosynthesis (map00981)
Metabolic pathways (map01100)

[Cross-references]
PubChem: 47205800
ChEBI: 80536
NIKKAJI: J665.876H
